Relations of Homo sapiens B3GALT2 in Comparative Toxicogenomics Database, through Pathway Commons
Pathway Commons computed the links between genes from records about chemicals. Many just mean that two genes share a chemical or a treatment in the cited papers.

B3GALT2 is affected by (+)-catechin [PMID 24763279]; 2,2',5,5'-tetrachlorobiphenyl [PMID 36804509]; CGP 52608 [PMID 28238834]; Lactic Acid [PMID 30851411]; N-methyl-4-phenylpyridinium [PMID 24810058]; S-(1,2-dichlorovinyl)-L-cysteine [PMID 33725128]; acrylamide [PMID 32763439]; aflatoxin B1 [PMID 27153756]; benzo[a]pyrene [PMID 27901495]; carbamazepine [PMID 25979313]; doxorubicin [PMID 29803840, 30031762]; lead diacetate [PMID 27562236]; mono(2-ethylhexyl) phthalate [PMID 22401849, 36695872]; permethrin [PMID 37047231]; rotenone [PMID 28374803, 29955902]; sunitinib [PMID 31533062]; triadimefon [PMID 26705709]; valproic acid [PMID 25979313].
B3GALT2 is in a complex with RORA.